Candidate Homo sapiens genes, from OCR of the figure and alias matching: ZEB1, TWIST1, TWIST2, ZEB2, JUNB, FOSB, HMGA2, MALAT1, TGFBR1

Caption: Summary of TGFβ signaling during EMT. Inactive TGFβ ligand (bound to its N-terminal latency associated peptide) is present in the extracellular space. After activation, TGFβ binds to the cell surface receptors. In the ligand-bound receptor complex, the type II receptor (TGFβRII) phosphorylates the juxtamembrane domain (small box with the symbol P) of the type I receptor (TGFβRI), which causes activation of Smad or other signaling proteins (collectively referred to as non-Smad pathways). These pathways positively or negatively regulate gene transcription; examples of target genes are given in the figure. The products of these genes often cooperate with the Smad and non-Smad signaling pathways to regulate expression of a second tier of genes, leading to the downregulation of epithelial genes and the upregulation of mesenchymal genes. These genes are classified in four functional groups based on their primary cellular functions (bottom grey boxes). On the left side of the pathway, the regulatory mechanisms are highlighted.
Paper: Mechanisms of TGFβ-Induced Epithelial–Mesenchymal Transition. Aristidis Moustakas, et al. J Clin Med. 2016 Jul;5(7):63. PMC4961994, F2
Pathway figure: Summary of TGFB signaling during EMT
